Drug: Levomefolate calcium (USAN)
KEGG drug D09354
Also called: Levomefolinate calcium; Metafolin (TN)

Properties
Formula: C20H23N7O6. Ca
Exact mass: 497.1336
Mol weight: 497.52

Efficacy
Supplement (folic acid)

Comment
L-5-Methyltetrahydrofolate
See Folic acid
Treatment and prevention of folate deficiency
Product (mixture): D12130<US>

Cross-references
CAS: 151533-22-1
PubChem: 96026034
LigandBox: D09354
